Ligand: LY339434
Type: synthetic organic

Targets:
1. GluK1 [GRIK1] (agonist, selective; pKi 7.8-7.9; human; PMID 9849663)
2. GluK2 [GRIK2] (agonist; pKi 4.8-4.9; human; PMID 9849663)